The Nicotinamide Ribonucleoside (NR) Uptake Permease (PnuC) Family (TC 4.B.1)
============================================================

Transporter Classification Database family. Class 4: Group Translocators; subclass 4.B: Nicotinamide ribonucleoside uptake transporters.

PnuC of Salmonella typhimurium and Haemophilus influenzae are integral membrane proteins, 239 and 226 amino acyl residues (aas) in length, respectively, with 7 putative transmembrane α-helical segments (TMSs). They are believed to function cooperatively with NadR homologues, multifunctional proteins that together with PnuC, participate in NR phosphorylation, transport and transcriptional regulation (Foster et al., 1990; Merdanovic et al., 2005; Penfound et al., 1999). NadR, a cytoplasmic protein that is partly membrane associated, contains one well conserved and one poorly conserved mononucleotide-binding consensus sequences (G-X4 GKS). It drives transport and may render transport responsive to internal pyridine nucleotide levels. While its N-terminal half functions as a repressor, its C-terminal half functions as an NR kinase in a putative group translocation process (Roseman, 1975). PnuC has been shown to resemble SWEET porters in overall fold (Jaehme et al. 2016), supporting the conclusion that these two families are members of the TOG superfamily (Yee et al. 2013). Close PnuC homologues are found in a wide range of Gram-negative and Gram-positive bacteria but not in archaea or eukaryotes.

The H. influenzae homologue has been shown to transport NR from the periplasm into the cytoplasm. Phosphorylation of NR by NadR is required for NR uptake. The ribonucleoside kinase (RNK) domain has both Walker A and Walker B motifs, responsible for ATP binding and phosphoryl transfer. In addition, a proposed LID domain was identified in RNK. LID domains have been found in other kinases, and these domains are regions which are able to move after substrate binding. They are responsible for coordination of three distinct conformations, an open state in the absence of substrate, a partially closed state after substrate binding, and a fully closed state when both substrates are present.

The structure of NadR has been determined (Singh et al., 2002). Mutations in the nadR gene which interfere with NR uptake occur in the C-terminal part of NadR (Foster and Penfound, 1993). A helix-turn-helix DNA binding domain present in NadR of S. enterica serovar Typhimurium (Foster and Penfound, 1993) could not be found in the NadR homologue of H. influenzae. Therefore, it was proposed that in H. influenzae NadR has no regulatory function at the transcriptional level (Kurnasov et al., 2002). The structures of the human NR kinase 1 (2QL6_P) with nucleotide and nucleoside substrates bound have been solved (Tempel et al., 2007). It is structurally similar to Rossmann fold metabolite kinases. The human enzyme is distantly related to the bacterial enzymes, nicotinamide riboside kinases, uridine kinases, uracil phosphoribosyl transferases, uridine monophosphate kinases and uridine/cytidine kinases.

In H. influenzae, NR enters the NAD+ resynthesis pathway after phosphorylation to NMN, and subsequently, NAD+ is synthesized from NMN and ATP via an NMN adenylyl transferase activity (Cynamon et al., 1988; Kurnasov et al., 2002). Summarizing these features, NadR represents an amazing multifunctional regulator/enzyme complex able to integrate several features, such as enzymatic catalysis, transport, and transcriptional regulatory activities.

The components of the H. influenzae pathway necessary for NAD+, NMN, and NR uptake were determined. Merdanovic et al. (2005) characterized two enzymes, an outer membrane nucleotide phosphatase, and an NAD+ nucleotidase (NadN) located in the periplasm (Kemmer et al., 2001; Reidl et al., 2000; Schmidt-Brauns et al., 2001). They showed that NAD+ and NMN cross the outer membrane mainly via the OmpP2 porin (Andersen et al., 2003).

Only NR can be utilized by the PnuC transport system located in the inner membrane (Herbert et al., 2003; Sauer et al., 2004). The pnuC gene product is the protein that is responsible for the main flow of the NR substrate into the cytoplasm. Also, H. influenzae pnuC knockout mutants are not able to grow in rats; these mutants do not show invasive growth in infected infant rats (Herbert et al., 2003). The study of Merdanovic et al. (2005) suggests that the RNK activity of NadR determines NR transport and is negatively regulated by cytoplasmic NAD+ feedback inhibition. Therefore, NR uptake is under NadR feedback control.

ATP, not the pmf, appears to be required for NR uptake. Thus, the driving force for NR uptake via PnuC is NR phosphorylation by NadR. A concerted group translocation mechanism can be considered whereby NadR facilitates the dissociation of NR from PnuC by phosphorylating it to NMN, thus preventing retrograde diffusion (efflux) of NR. The fact that NadR can be found as a soluble cytosolic protein as well as a membrane-associated protein may indicate that NadR and PnuC are in close proximity, which should be necessary to promote NR influx and to prevent efflux. If this is true, then substrate flow across the membrane is coupled to the rate of NR phosphorylation.

The proposed transport reaction catalyzed by PnuC and NadR is:

NR (out) + ATP (in) → NMN (in) + ADP (in).